Operon: ybaK to cwlD operon
Species: Bacillus subtilis 168
Database: SubtiWiki

Genes in order:
1. ybaK (BSU_01520): sporulation protein
2. cwlD (BSU_01530): N-acetylmuramoyl-L-alanine amidase

Repressed by: lexA
Sigma factor: sigE, sigG
